# hsa-miR-6842-3p

Organism: Mus musculus
Source: miRTarBase
Content: experimentally tested microRNA to target interactions; genes are those of the organism named

Weak evidence from HITS-CLIP聽, PMID 24038734 (1):
Igfbp4
